Organism: Homo sapiens
Category: Metabolic

## Summary
Ammonium lactate is a drug that is not metabolized by the human body as determined by current research and biotransformer analysis. Ammonium lactate passes through the liver and is then excreted from the body mainly through the kidney.

## Proteins
Solute carrier organic anion transporter family member 1B1 (SLCO1B1, Q9Y6L6)

## Compounds and other labels in the diagram
Ammonium lactate; Liver

## References
PMID 29126136, PMID 10358072, PMID 10601278, PMID 10644574

Pathway: Ammonium lactate Drug Metabolism (SMP0130530, PW132198)